Reaction class: C1a-C1b:*-C1c:C1c-C1b; C1c-C1b:C1c-*:C1a+C1b-C1b+C1b; C1c-C1c:C1c+*-*+C1b:C6a+N1a-C6a+N1a
KEGG reaction class RC02995 (atom-type changes at the reaction centre, the different atoms and the matched atoms)

## Substrate-product pairs
  L-Lysine / (2R,3R)-3-Methylornithine

## Reactions
  L-Lysine <=> (2R,3R)-3-Methylornithine (R10010)
